Isobutanol production by combined in vivo and in vitro metabolic engineering
Isobutanol production by combined in vivo and in vitro metabolic engineering. Mamta Gupta, et al. Metab Eng Commun. 2022 Dec;15:e00210. PMC9619177, F1

Schematic illustration of isobutanol pathway (A) Pathway design for in vivo production of KIV in E. coli and in vitro production of Isobutanol in a tube. ALsS, acetolactate synthase from Bacillus subtilis; IlvC, 2-hydroxy-3-ketol-acid reductoisomerase from E. coli; IlvD, dihydroxy-acid hydratase from E. coli; KIVD, 2-keto acid decarboxylase; ADH, Alcohol dehydrogenase. (B) KIV pathway in bicistronic design (BCD) with its two Shine-Dalgarno motifs (SD1 and SD2) is shown. +1 is mRNA and 5′UTR is leader sequence. SD2 sites adhere to the BCD ().
